Pentose phosphate cycle

Organism: Toxoplasma gondii ME49
Source: Library of Apicomplexan Metabolic Pathways (LAMP)

Pentose phosphate cycle, also called as phosphogluconate pathway and hexose monophosphate shunt is important for Toxoplasma gondii and organisms in general for three functions.
- To recycle the reducing equivalents such as NADPH for other reductive metabolic pathways (e.g. fatty acid biosynthesis, isoprenoids biosynthesis, nitrogen metabolism, shikimate biosynthesis etc).
- To produce ribose-5-phosphate for synthesis of PRPP, an essential substrate in pyrimidine biosynthesis.
- To synthesise erythrose-4-phosphate an essential substrate in shikimate biosynthesis. The end product of this pathway, chorismate is important for folate biosynthesis. It is also important for the biosynthesis of aromatic amino acids, a capability which is absent in all apicomplexans.
The pathway can be divided into two phases, oxidative phase and non-oxidative phase. The first three enzymes of the pathway form the oxidative phase, where NADPH is generated and ribulose-5-phosphate is produced. All the downstream enzymes form part of second non-oxidative phase, where ribose-5-phpshate and ultimately PRPP and erythrose-4-phosphate are generated.
Pentose phosphate cycle is present in both Plasmodium falciparum and T. gondii. The pathway here is same as the pathway in MPMP. The enzyme transaldolase is missing in the P. falciparum genome, but reconstructed in MPMP pentose phosphate cycle due to biochemical evidence of functional pathway in P. falciparum [1, 2]. The differential expression of genes for the enzymes of this pathway in different time points or stages [2] also suggests the significance of different products of this pathway in various metabolic processes as mentioned above. The gene for the enzyme transladolase is annotated to be present in T. gondii genome.

Sources and fates of metabolites:
- substrate D-Glucose-6P, from Glycolysis
- product D-Erythrose-4P, used in Shikimate biosynthesis
- substrate D-Glyceraldehyde-3P, from Glycolysis
- product D-Glyceraldehyde-3P, used in Glycolysis
- substrate D-Fructose-6P, from Glycolysis
- product D-Fructose-6P, used in Glycolysis
- substrate D-Ribose-1P, from Purine metabolism
- product PRPP, used in Purine metabolism, Pyrimidine metabolism, Nicotinate and nicotinamide metabolism

Enzymes:
- 6-phosphogluconate dehydrogenase; EC Number: 1.1.1.44; Gene id: TGME49_242600
- 6-phosphogluconate dehydrogenase; EC Number: 1.1.1.44; Gene id: TGME49_307850; Protein localisation: Cytosol; Localisation data source: Previous publication
- Glucose-6P dehydrogenase; EC Number: 1.1.1.49; Gene id: TGME49_294200; Protein localisation: Extracellular?; Localisation data source: Previous publication
- Bifunctional glucose-6P dehydrogenase/6-phosphoglucolactonase; EC Number: 1.1.1.49; 3.1.1.31; Gene id: TGME49_278830; Protein localisation: Cytoplasm-nuclear; Localisation data source: Previous publication
- Transketolase; EC Number: 2.2.1.1; Gene id: TGME49_318310; Protein localisation: Nucleus; Localisation data source: Previous publication
- Transaldolase; EC Number: 2.2.1.2; Gene id: TGME49_229360; Protein localisation: Cytosol; Localisation data source: Previous publication
- Ribokinase; EC Number: 2.7.1.15; Gene id: TGME49_305030; Protein localisation: Nucleus; Localisation data source: Previous publication
- Ribosephosphate pyrophosphokinase; EC Number: 2.7.6.1; Gene id: TGME49_220100; Protein localisation: Nucleus; Localisation data source: Previous publication
- Ribosephosphate pyrophosphokinase; EC Number: 2.7.6.1; Gene id: TGME49_284580
- ADP-ribose diphosphatase; EC Number: 3.6.1.13; Gene id: TGME49_282190
- Deoxyribose-phosphate aldolase; EC Number: 4.1.2.4; Gene id: TGME49_270650; Protein localisation: Cytosol; Localisation data source: Previous publication
- Deoxyribose-phosphate aldolase; EC Number: 4.1.2.4; Gene id: TGME49_318750
- Ribulose-phosphate 3-epimerase; EC Number: 5.1.3.1; Gene id: TGME49_247670; Protein localisation: Extracellular?; Localisation data source: Previous publication
- Ribosephosphate isomerase; EC Number: 5.3.1.6; Gene id: TGME49_239310; Protein localisation: Cytosol; Localisation data source: Previous publication
- Phosphoglucomutase; EC Number: 5.4.2.2; Gene id: TGME49_285980; Protein localisation: Cytosol; Apical; Localisation data source: Apiloc; Previous publication
- Phosphoglucomutase; EC Number: 5.4.2.2; Gene id: TGME49_318580; Protein localisation: Cytosol; Mitochondrion; Localisation data source: Apiloc; Previous publication
